3beta,7alpha-Dihydroxy-5-cholestenoate (cpd17477) in ModelSEED biochemistry

formula C27H43O4, charge -1; SMILES CC(CCC[C@@H](C)[C@H]1CC[C@H]2[C@@H]3[C@H](O)C=C4C[C@@H](O)CC[C@]4(C)[C@H]3CC[C@]12C)C(=O)[O-]; InChIKey GYJSAWZGYQXRBS-GRJZKGIBSA-M

Synonyms: 3beta,7alpha-Dihydroxy-5-cholesten-26-oic acid

KEGG C17335

Formed in:
- NADPH + O2 + H+ + 3beta-Hydroxy-5-cholestenoate => H2O + NADP + 3beta,7alpha-Dihydroxy-5-cholestenoate (rxn14303, EC 1.14.13.100)
Consumed in:
- NAD + 3beta,7alpha-Dihydroxy-5-cholestenoate <=> NADH + H+ + 7alpha-Hydroxy-3-oxo-4-cholestenoate (rxn14049, EC 1.1.1.181)